TPP - Lactobacillaceae
Lactobacillaceae, RegPrecise 3

Biological process: Thiamine biosynthesis
Effector: Thiamine pyrophosphate
Regulator family: RF00059
Regulator type: RNA regulatory element
Genomes: Leuconostoc mesenteroides subsp. mesenteroides ATCC 8293 (23 genes); Oenococcus oeni PSU-1 (7 genes); Lactobacillus plantarum WCFS1 (7 genes); Lactobacillus johnsonii NCC 533 (3 genes); Lactobacillus acidophilus NCFM (1 genes); Pediococcus pentosaceus ATCC 25745 (8 genes); Lactobacillus sakei subsp. sakei 23K (7 genes); Lactobacillus delbrueckii subsp. bulgaricus ATCC BAA-365 (3 genes); Lactobacillus casei ATCC 334 (9 genes); Lactobacillus fermentum IFO 3956 (8 genes); Lactobacillus salivarius subsp. salivarius UCC118 (1 genes); Lactobacillus brevis ATCC 367 (7 genes); Lactobacillus reuteri JCM 1112 (7 genes); Lactobacillus rhamnosus GG (9 genes)

Regulated gene orthologs, most conserved first:
- ykoE (Substrate-specific component YkoE of thiamin-regulated ECF transporter for HydroxyMethylPyrimidine): 11 of 14 genomes (LEUM_0769, OEOE_0174, lp_0219, LJ0074, LBA0576, LBUL_0454, LSEI_0294, LAF_1533, LVIS_1827, LAR_1550, LGG_00363)
- ykoD (Duplicated ATPase component YkoD of energizing module of thiamin-regulated ECF transporter for HydroxyMethylPyrimidine): 10 of 14 genomes (LEUM_0767, OEOE_0173, lp_0218, LJ0073, LBUL_0126, LSEI_0295, LAF_1706, LVIS_1828, LAR_1551, LGG_00364)
- ykoC (Transmembrane component YkoC of energizing module of thiamin-regulated ECF transporter for HydroxyMethylPyrimidine): 10 of 14 genomes (LEUM_0766, OEOE_0172, lp_0217, LJ0072, LBUL_0125, LSEI_0296, LAF_1707, LVIS_1829, LAR_1552, LGG_00365)
- thiM (Hydroxyethylthiazole kinase (EC 2.7.1.50)): 9 of 14 genomes (LEUM_0485, lp_0113, PEPE_0558, LSA0059, LSEI_0299, LAF_0803, LVIS_2099, LAR_0968, LGG_00368)
- thiD (Phosphomethylpyrimidine kinase (EC 2.7.4.7)): 9 of 14 genomes (LEUM_0486, lp_0114, PEPE_0559, LSA0058, LSEI_0301, LAF_0802, LVIS_2098, LAR_0969, LGG_00370)
- thiE (Thiamin-phosphate pyrophosphorylase (EC 2.5.1.3)): 9 of 14 genomes (LEUM_0487, lp_0115, PEPE_0560, LSA0057, LSEI_0300, LAF_0801, LVIS_2097, LAR_0970, LGG_00369)
- tenA (Thiaminase II (EC 3.5.99.2)): 6 of 14 genomes (LEUM_1546, PEPE_0561, LSA1095, LSEI_0297, LVIS_1830, LGG_00366)
- thiW (Substrate-specific component ThiW of predicted thiazole ECF transporter): 5 of 14 genomes (LEUM_0937, LSA1094, LSEI_0298, LAF_1532, LGG_00367)
- thiT (Core component YuaJ of predicted thiamin ECF transporter): 4 of 14 genomes (LSA0968, LSEI_1757, LSL_1668, LGG_01815)
- cytX (Predicted hydroxymethylpyrimidine transporter CytX): 3 of 14 genomes (lp_0116, LSA0055, LAR_1494)
- thiX (Hydroxymethylpyrimidine ABC transporter, transmembrane component): 1 of 14 genomes (PEPE_0333)
- thiY (Hydroxymethylpyrimidine ABC transporter, substrate-binding component): 1 of 14 genomes (PEPE_0332)
- thiZ (Hydroxymethylpyrimidine ABC transporter, ATPase component): 1 of 14 genomes (PEPE_0331)
